E3 ubiquitin-protein ligase NEURL3
KEGG ortholog K15689
Symbol: NEURL3, LINCR
EC: 2.3.2.27

Functional classification
  KEGG Orthology (KO) > Brite Hierarchies > Protein families: genetic information processing > Ubiquitin system
  Enzymes > 2. Transferases > 2.3  Acyltransferases > 2.3.2  Aminoacyltransferases > 2.3.2.27  RING-type E3 ubiquitin transferase
  Ubiquitin system > Ubiquitin ligases (E3) > Single Ring-finger type E3 > Other single Ring-finger type E3

Genes in model organisms
  Homo sapiens (human): NEURL3
  Mus musculus (house mouse): Neurl3
  Rattus norvegicus (rat): Neurl3

References
  Hu Y et al. A novel inflammation-induced ubiquitin E3 ligase in alveolar type II cells. Biochem Biophys Res Commun 333:253-63 (2005) doi:10.1016/j.bbrc.2005.05.102
